Curated chemical-gene interactions, Comparative Toxicogenomics Database
Organism: Cricetulus griseus

Interactions in context:
- the compound inhibits the reaction [Acrolein results in increased activity of CASP7 protein] (PMID 17196791)
- the compound inhibits the reaction [Acrolein results in increased activity of CASP9 protein] (PMID 17196791)
- the compound inhibits the reaction [Acrolein results in increased cleavage of DFFA protein] (PMID 17196791)
- the compound inhibits the reaction [Tetradecanoylphorbol Acetate results in increased phosphorylation of EIF4E protein] (PMID 9545260)
- the compound promotes the reaction [SB 203580 inhibits the reaction [Tetradecanoylphorbol Acetate results in increased phosphorylation of EIF4E protein]] (PMID 9545260)
- SB 203580 promotes the reaction [the compound inhibits the reaction [Tetradecanoylphorbol Acetate results in increased phosphorylation of EIF4E protein]] (PMID 9545260)
- the compound inhibits the reaction [[Clioquinol binds to Copper] which results in increased phosphorylation of MAPK1 protein] (PMID 18346929)

Compound: 2-(2-amino-3-methoxyphenyl)-4H-1-benzopyran-4-one (MeSH C093973)
